Pathway figure: Canonic polyamine biosynthetic pathway of mammals (hosts of trypanosomatids)
Paper: Polyamine Metabolism for Drug Intervention in Trypanosomatids. Yolanda Pérez-Pertejo, et al. Pathogens. 2024 Jan;13(1). PMC10820115, F3
Candidate Homo sapiens genes, from OCR of the figure and alias matching: ADO, POT1, EIF5A

Caption: The canonic polyamine biosynthetic pathway of mammals (hosts of trypanosomatids). The enzymes involved in polyamine biosynthesis are shown in black boxes, and the metabolites are in empty circles. The full polyamine metabolic pathway includes biosynthesis and interconversion routes that starts from the essential amino acid L-methionine and from the semi-essential L-arginine. Putrescine, spermidine and spermine are synthesized from L-ornithine and AdoMetDc after decarboxylation, the activity of both enzymes being closely regulated by the cells. Both enzymes have been addressed as druggable targets for therapeutic intervention. Note that regardless of trypanosomatids, there is not any connection between polyamines and glutathione in mammals. Abbreviations of the enzymes and transporters and their corresponding EC numbers are given in alphabetic order: AdoMetDC, S-adenosylmethione decarboxylase (EC 4.1.1.50); APAO: N 1-acetylpolyamine oxidase (EC 1.5.3.13); Arginase (EC 3.5.3.1); DHS, deoxyhypusine synthase (EC: 2.5.1.46); DOHH deoxyhypusine hydroxylase (EC 1.14.99.29); MAT, methionine adenosyltransferase (EC 2.5.1.6); ODC, ornithine decarboxylase (EC 4.1.1.17); POT1, putrescine transport 1 (EC 7.6.2.16); SpdS, spermidine synthase (EC 2.5.1.16); SpmS, spermine synthase (EC 2.5.1.22). Abbreviations for the metabolites are also given in alphabetic order: AdoMet, S-adenosylmethionine; dcAdoMet, decarboxylated S-adenosylmethionine; eIF5A, eukaryotic translation initiation factor 5A; dh-eIF5A, deoxyhypusine-eIF5A; h-eIF5A, hypusine-eIF5A
